One subsystem of Loira2012_MetabolicNetwork_Y.lipolytica (BioModels MODEL1111190000), a genome-scale metabolic model of Yarrowia lipolytica: 690 reactions and 286 genes (part 3 of 3).

- H+ [extracellular] + L-tyrosine [extracellular] <-> H+ [cytoplasm] + L-tyrosine [cytoplasm]. L-tyrosine transport, encoded by YALI0B16522g or YALI0C00451g or YALI0E10219g or YALI0C07678g or YALI0B09537g or YALI0D09295g or YALI0F01254g or YALI0C17237g or YALI0F19866g or YALI0E20713g or YALI0C09889g or YALI0B19338g or YALI0B20064g or YALI0B19492g or YALI0B19800g or YALI0D15422g.
- L-tyrosine [vacuole] <-> L-tyrosine [cytoplasm]. L-tyrosine transport, encoded by YALI0C03608g.
- H+ [vacuole] + L-tyrosine [cytoplasm] -> H+ [cytoplasm] + L-tyrosine [vacuole]. L-tyrosine transport, encoded by YALI0F30063g or YALI0E18095g.
- H+ [vacuole] + L-tyrosine [vacuole] -> H+ [cytoplasm] + L-tyrosine [cytoplasm]. L-tyrosine transport, encoded by YALI0E10637g.
- H+ [cytoplasm] + L-tyrosine [cytoplasm] <-> H+ [mitochondrion] + L-tyrosine [mitochondrion]. tyrosine transport, no gene assigned.
- H+ [cytoplasm] + L-tyrosine [cytoplasm] <-> H+ [peroxisome] + L-tyrosine [peroxisome]. tyrosine transport, no gene assigned.
- H+ [extracellular] + L-valine [extracellular] <-> H+ [cytoplasm] + L-valine [cytoplasm]. L-valine transport, encoded by YALI0B16522g or YALI0C00451g or YALI0E10219g or YALI0C07678g or YALI0B09537g or YALI0D09295g or YALI0F01254g or YALI0C17237g or YALI0F19866g or YALI0E20713g or YALI0C09889g or YALI0B19338g or YALI0B20064g or YALI0B19492g or YALI0B19800g or YALI0D15422g.
- H+ [cytoplasm] + L-valine [cytoplasm] <-> H+ [mitochondrion] + L-valine [mitochondrion]. valine transport, no gene assigned.
- lanosterol [extracellular] <-> lanosterol [cytoplasm]. lanosterol transport, encoded by YALI0E14729g or YALI0F17996g or YALI0D25828g or YALI0B02544g or YALI0C20265g or YALI0B12980g.
- H+ [extracellular] + maltose [extracellular] -> H+ [cytoplasm] + maltose [cytoplasm]. maltose transport, encoded by YALI0B00396g or YALI0A14212g.
- mannan [cytoplasm] <-> mannan [endoplasmic reticulum]. mannan transport, no gene assigned.
- H+ [extracellular] + melibiose [extracellular] -> H+ [cytoplasm] + melibiose [cytoplasm]. melibiose transport, no gene assigned.
- N,N'-diformyldityrosine [cytoplasm] -> N,N'-diformyldityrosine [extracellular]. N,N'-diformyldityrosine transport, encoded by YALI0C04477g or YALI0A07447g or YALI0F03751g or YALI0F07062g or YALI0E10483g or YALI0B17776g or YALI0D20834g or YALI0D17974g or YALI0F13981g or YALI0F29711g or YALI0A11605g or YALI0E27159g or YALI0C07722g or YALI0D24651g or YALI0A00528g or YALI0C10670g or YALI0F03795g or YALI0B08448g or YALI0D22000g or YALI0C00847g or YALI0B21142g or YALI0A17534g or YALI0D20064g or YALI0C17105g or YALI0E21241g or YALI0A18920g or YALI0A15576g or YALI0F13739g or YALI0F25597g or YALI0F08063g or YALI0F02959g or YALI0C04499g.
- NAD [cytoplasm] <-> NAD [mitochondrion]. NAD transport, encoded by YALI0E16478g.
- dAMP [cytoplasm] + NAD [cytoplasm] <-> dAMP [mitochondrion] + NAD [mitochondrion]. NAD transport, encoded by YALI0E16478g.
- AMP [cytoplasm] + NAD [cytoplasm] <-> AMP [mitochondrion] + NAD [mitochondrion]. NAD transport, encoded by YALI0E16478g.
- dGMP [cytoplasm] + NAD [cytoplasm] <-> dGMP [mitochondrion] + NAD [mitochondrion]. NAD transport, encoded by YALI0E16478g.
- deamido-NAD(+) [cytoplasm] + NAD [cytoplasm] <-> deamido-NAD(+) [mitochondrion] + NAD [mitochondrion]. NAD transport, encoded by YALI0E16478g.
- NAD [nucleus] <-> NAD [cytoplasm]. NAD transport, no gene assigned.
- NAD [cytoplasm] <-> NAD [endoplasmic reticulum]. NAD transport, no gene assigned.
- NADH [cytoplasm] <-> NADH [endoplasmic reticulum]. NADH transport, no gene assigned.
- NADP(+) [cytoplasm] <-> NADP(+) [extracellular]. NADP transport, no gene assigned.
- NADP(+) [cytoplasm] <-> NADP(+) [endoplasmic reticulum]. NADP(+) transport, no gene assigned.
- NADPH [cytoplasm] <-> NADPH [endoplasmic reticulum]. NADPH transport, no gene assigned.
- ammonium [cytoplasm] <-> ammonium [mitochondrion]. NH3 transport, no gene assigned.
- nicotinamide [cytoplasm] <-> nicotinamide [nucleus]. nicotinamide diffusion, no gene assigned.
- nicotinate [extracellular] <-> nicotinate [cytoplasm]. nicotinate transport, encoded by YALI0F21109g or YALI0E27247g or YALI0F19536g or YALI0C08569g or YALI0D10043g or YALI0F28193g or YALI0E20273g or YALI0D12100g or YALI0C02783g or YALI0E20471g or YALI0F05984g or YALI0F28369g.
- H+ [extracellular] + NMN [extracellular] -> H+ [cytoplasm] + NMN [cytoplasm]. NMN transport, no gene assigned.
- H+ [cytoplasm] + NMN [cytoplasm] <-> H+ [mitochondrion] + NMN [mitochondrion]. NMN transport, no gene assigned.
- H+ [cytoplasm] + NMN [cytoplasm] <-> H+ [nucleus] + NMN [nucleus]. NMN transport, no gene assigned.
- H+ [cytoplasm] + NMN [cytoplasm] <-> H+ [peroxisome] + NMN [peroxisome]. NMN transport, no gene assigned.
- oxygen [cytoplasm] <-> oxygen [endoplasmic reticulum]. O2 transport, no gene assigned.
- oxygen [cytoplasm] <-> oxygen [mitochondrion]. O2 transport, no gene assigned.
- oxygen [extracellular] <-> oxygen [cytoplasm]. O2 transport, no gene assigned.
- oxygen [cytoplasm] <-> oxygen [peroxisome]. O2 transport, no gene assigned.
- stearate [extracellular] -> stearate [cytoplasm]. octadecanoate (n-C18:0) transport, no gene assigned.
- stearate [cytoplasm] <-> stearate [peroxisome]. octadecanoate (n-C18:0) transport, encoded by YALI0A06655g.
- oleate [extracellular] -> oleate [cytoplasm]. octadecenoate (n-C18:1) transport, no gene assigned.
- linoleic acid [extracellular] -> linoleic acid [cytoplasm]. octadecynoate (n-C18:2) transport, no gene assigned.
- H+ [cytoplasm] + ornithine [mitochondrion] <-> H+ [mitochondrion] + ornithine [cytoplasm]. ornithine transport, encoded by YALI0D06798g.
- H+ [extracellular] + ornithine [extracellular] <-> H+ [cytoplasm] + ornithine [cytoplasm]. orntithine transport, encoded by YALI0B16522g or YALI0C00451g or YALI0E10219g or YALI0C07678g or YALI0B09537g or YALI0D09295g or YALI0F01254g or YALI0C17237g or YALI0F19866g or YALI0E20713g or YALI0C09889g or YALI0B19338g or YALI0B20064g or YALI0B19492g or YALI0B19800g or YALI0D15422g.
- oxaloacetate(2-) [cytoplasm] <-> oxaloacetate(2-) [extracellular]. oxaloacetate transport, no gene assigned.
- H+ [cytoplasm] + oxaloacetate(2-) [cytoplasm] <-> H+ [mitochondrion] + oxaloacetate(2-) [mitochondrion]. oxaloacetate transport, encoded by YALI0E04048g.
- glutathione disulfide [extracellular] -> glutathione disulfide [cytoplasm]. oxidized glutathione uniport, no gene assigned.
- YLR043C disulphide [cytoplasm] <-> YLR043C disulphide [peroxisome]. oxidized thioredoxin transport, no gene assigned.
- palmitoyl-CoA [cytoplasm] <-> palmitoyl-CoA [endoplasmic reticulum]. palmitoyl-CoA transport, no gene assigned.
- palmitoylated protein [cytoplasm] <-> palmitoylated protein [cell envelope]. palmitoylated protein insertion, no gene assigned.
- pantetheine 4'-phosphate [cytoplasm] <-> pantetheine 4'-phosphate [mitochondrion]. panthetheine 4'-phosphate transport, no gene assigned.
- (R)-pantoate [cytoplasm] <-> (R)-pantoate [mitochondrion]. pantothenate transport, no gene assigned.
- (R)-pantothenate [extracellular] + H+ [extracellular] <-> (R)-pantothenate [cytoplasm] + H+ [cytoplasm]. pantothenate transport, encoded by YALI0F06842g.
- adenosine 3',5'-bismonophosphate [extracellular] <-> adenosine 3',5'-bismonophosphate [cytoplasm]. PAP uniport, no gene assigned.
- adenosine 3',5'-bismonophosphate [cytoplasm] <-> adenosine 3',5'-bismonophosphate [mitochondrion]. adenosine 3',5'-bisphosphate transport, no gene assigned.
- pentaprenyl diphosphate [cytoplasm] <-> pentaprenyl diphosphate [mitochondrion]. pentaprenyl diphosphate transport, no gene assigned.
- phenethyl acetate [cytoplasm] -> phenethyl acetate [extracellular]. phenethyl acetate transport, no gene assigned.
- phenylacetaldehyde [cytoplasm] <-> phenylacetaldehyde [extracellular]. phenylacetaldehyde transport, no gene assigned.
- phenylacetaldehyde [cytoplasm] <-> phenylacetaldehyde [mitochondrion]. phenylacetaldehyde transport, no gene assigned.
- H+ [cytoplasm] + phosphate [cytoplasm] <-> H+ [nucleus] + phosphate [nucleus]. phosphate transport, no gene assigned.
- H+ [cytoplasm] + phosphate [cytoplasm] <-> H+ [peroxisome] + phosphate [peroxisome]. phosphate transport, no gene assigned.
- H+ [extracellular] + phosphate [extracellular] <-> H+ [cytoplasm] + phosphate [cytoplasm]. phosphate transport, encoded by YALI0E23859g or YALI0E31064g or YALI0D08382g or YALI0A15125g or YALI0A21307g.
- H+ [cytoplasm] + phosphate [cytoplasm] <-> H+ [mitochondrion] + phosphate [mitochondrion]. phosphate transport, encoded by YALI0F14223g or YALI0C05753g.
- H+ [cytoplasm] + phosphate [cytoplasm] <-> H+ [vacuole] + phosphate [vacuole]. phosphate transport, no gene assigned.
- phosphatidylethanolamine [cytoplasm] <-> phosphatidylethanolamine [mitochondrion]. phosphatidylethanolamine transport, no gene assigned.
- phosphatidylethanolamine [cytoplasm] <-> phosphatidylethanolamine [vacuole]. phosphatidylethanolamine vacuolar transport, no gene assigned.
- phospholipid [extracellular] <-> phospholipid [cytoplasm]. phospholipid translocation, encoded by YALI0F02475g.
- H+ [extracellular] + potassium [extracellular] <-> H+ [cytoplasm] + potassium [cytoplasm]. potassium transport, encoded by YALI0B17864g.
- protoporphyrinogen [cytoplasm] <-> protoporphyrinogen [mitochondrion]. protoporphyrinogen IX transport, no gene assigned.
- PRPP [cytoplasm] <-> PRPP [mitochondrion]. PRPP transport, no gene assigned.
- H+ [extracellular] + pyridoxine [extracellular] <-> H+ [cytoplasm] + pyridoxine [cytoplasm]. pyridoxine symport, encoded by YALI0D07392g.
- H+ [extracellular] + pyruvate [extracellular] -> H+ [cytoplasm] + pyruvate [cytoplasm]. pyruvate transport, encoded by YALI0C21406g or YALI0B19470g or YALI0C15488g or YALI0D24607g or YALI0E32901g or YALI0D20108g.
- quinolinate(2-) [cytoplasm] <-> quinolinate(2-) [mitochondrion]. quinolinate transport, no gene assigned.
- TRX1 [cytoplasm] <-> TRX1 [peroxisome]. reduced thioredoxin transport, encoded by YALI0F01496g or YALI0E23540g.
- H+ [extracellular] + riboflavin [extracellular] -> H+ [cytoplasm] + riboflavin [cytoplasm]. riboflavin transport, no gene assigned.
- riboflavin [cytoplasm] <-> riboflavin [mitochondrion]. riboflavin transport, no gene assigned.
- D-ribose [extracellular] + H+ [extracellular] -> D-ribose [cytoplasm] + H+ [cytoplasm]. ribose transporter, no gene assigned.
- S-adenosyl-L-homocysteine [cytoplasm] <-> S-adenosyl-L-homocysteine [mitochondrion]. S-adenosyl-L-homocysteine transport, no gene assigned.
- H+ [extracellular] + S-adenosyl-L-methionine [extracellular] -> H+ [cytoplasm] + S-adenosyl-L-methionine [cytoplasm]. S-adenosyl-L-methionine transport, encoded by YALI0B16522g or YALI0C00451g or YALI0E10219g or YALI0C07678g or YALI0B09537g or YALI0D09295g or YALI0F01254g or YALI0C17237g or YALI0F19866g or YALI0E20713g or YALI0C09889g or YALI0B19338g or YALI0B20064g or YALI0B19492g or YALI0B19800g or YALI0D15422g.
- S-adenosyl-L-methionine [cytoplasm] <-> S-adenosyl-L-methionine [mitochondrion]. S-adenosyl-L-methionine transport, encoded by YALI0C19195g.
- H+ [extracellular] + S-methyl-L-methionine [extracellular] -> H+ [cytoplasm] + S-methyl-L-methionine [cytoplasm]. S-methylmethionine permease, encoded by YALI0B16522g or YALI0C00451g or YALI0E10219g or YALI0C07678g or YALI0B09537g or YALI0D09295g or YALI0F01254g or YALI0C17237g or YALI0F19866g or YALI0E20713g or YALI0C09889g or YALI0B19338g or YALI0B20064g or YALI0B19492g or YALI0B19800g or YALI0D15422g.
- glycerol 3-phosphate [cytoplasm] <-> glycerol 3-phosphate [endoplasmic reticulum]. sn-glycerol 3-phosphate transport, no gene assigned.
- H+ [extracellular] + sodium [cytoplasm] <-> H+ [cytoplasm] + sodium [extracellular]. sodium proton antiporter, encoded by YALI0C00759g.
- squalene [cytoplasm] <-> squalene [endoplasmic reticulum]. squalene transport, no gene assigned.
- (S)-2,3-epoxysqualene [endoplasmic reticulum] <-> (S)-2,3-epoxysqualene [cytoplasm]. squalene-2,3-epoxide transport, no gene assigned.
- H+ [extracellular] + succinate [extracellular] <-> H+ [cytoplasm] + succinate [cytoplasm]. succinate transport, no gene assigned.
- phosphate [mitochondrion] + succinate [cytoplasm] -> phosphate [cytoplasm] + succinate [mitochondrion]. succinate transport, encoded by YALI0B03344g.
- fumarate [mitochondrion] + succinate [cytoplasm] -> fumarate [cytoplasm] + succinate [mitochondrion]. succinate-fumarate transport, encoded by YALI0E34672g.
- H+ [extracellular] + sucrose [extracellular] -> H+ [cytoplasm] + sucrose [cytoplasm]. sucrose transport, no gene assigned.
- sulphate [extracellular] -> sulphate [cytoplasm]. sulfate uniport, encoded by YALI0B17930g.
- sulphite [cytoplasm] -> sulphite [extracellular]. sulfite transport, encoded by YALI0E24167g.
- taurine [cytoplasm] <-> taurine [extracellular]. taurine transport, no gene assigned.
- tetracosanoyl-CoA [cytoplasm] <-> tetracosanoyl-CoA [endoplasmic reticulum]. tetracosanoyl-CoA transport, no gene assigned.
- thiamine(1+) diphosphate(1-) [cytoplasm] -> thiamine(1+) diphosphate(1-) [mitochondrion]. thiamine diphosphate transport, encoded by YALI0F20262g.
- H+ [extracellular] + thiamine(1+) [extracellular] -> H+ [cytoplasm] + thiamine(1+) [cytoplasm]. thiamine transport, encoded by YALI0D19756g.
- H+ [extracellular] + thymidine [extracellular] -> H+ [cytoplasm] + thymidine [cytoplasm]. thymidine transport, no gene assigned.
- H+ [extracellular] + thymine [cytoplasm] <-> H+ [cytoplasm] + thymine [extracellular]. thymine transport, no gene assigned.
- trans-4-hydroxy-L-proline [cytoplasm] <-> trans-4-hydroxy-L-proline [mitochondrion]. trans-4-hydroxy-L-proline transport, no gene assigned.
- alpha,alpha-trehalose [extracellular] + H+ [extracellular] -> alpha,alpha-trehalose [cytoplasm] + H+ [cytoplasm]. trehalose transporter, no gene assigned.
- alpha,alpha-trehalose [cytoplasm] + H+ [cytoplasm] <-> alpha,alpha-trehalose [vacuole] + H+ [vacuole]. trehalose vacuolar transport, no gene assigned.
- tryptophol [cytoplasm] <-> tryptophol [extracellular]. tryptophol transport, no gene assigned.
- tryptophol [cytoplasm] <-> tryptophol [mitochondrion]. tryptophol transport, no gene assigned.
- UDP-D-galactose [cytoplasm] -> UDP-D-galactose [Golgi]. UDPgalactose transport, encoded by YALI0E22957g.
- H+ [extracellular] + uracil [extracellular] -> H+ [cytoplasm] + uracil [cytoplasm]. uracil transport, encoded by YALI0D05621g.
- 2 H+ [extracellular] + urea [extracellular] <-> 2 H+ [cytoplasm] + urea [cytoplasm]. urea transport, encoded by YALI0C15807g or YALI0B04202g.
- H+ [extracellular] + uridine [extracellular] -> H+ [cytoplasm] + uridine [cytoplasm]. uridine transport, encoded by YALI0D05621g.
- UTP [cytoplasm] <-> UTP [mitochondrion]. UTP transport, encoded by YALI0F05500g.
- 9H-xanthine [extracellular] <-> 9H-xanthine [cytoplasm]. xanthine transport, no gene assigned.
- H+ [extracellular] + xanthosine [extracellular] -> H+ [cytoplasm] + xanthosine [cytoplasm]. xanthosine transport, no gene assigned.
- xylitol [extracellular] <-> xylitol [cytoplasm]. xylitol transport, no gene assigned.
- zymosterol [extracellular] <-> zymosterol [cell envelope]. zymosterol transport, encoded by YALI0E14729g or YALI0F17996g or YALI0D25828g or YALI0B02544g or YALI0C20265g or YALI0B12980g.
- zymosterol [cell envelope] <-> zymosterol [cytoplasm]. zymosterol transport, no gene assigned.
- zymosterol [cytoplasm] <-> zymosterol [endoplasmic reticulum]. zymosterol transport, no gene assigned.
- H+ [cytoplasm] + spermine [extracellular] <-> H+ [extracellular] + spermine [cytoplasm]. spermine transport, encoded by YALI0A07447g or YALI0F03751g or YALI0C04477g or YALI0F07062g or YALI0E10483g or YALI0B17776g or YALI0D20834g or YALI0D17974g or YALI0F13981g or YALI0F29711g or YALI0A11605g or YALI0E27159g or YALI0C07722g or YALI0D24651g or YALI0A00528g or YALI0C10670g or YALI0F03795g or YALI0B08448g or YALI0D22000g or YALI0C00847g or YALI0B21142g or YALI0A17534g or YALI0D20064g or YALI0C17105g or YALI0E21241g or YALI0A18920g or YALI0A15576g or YALI0F13739g or YALI0F25597g or YALI0F08063g or YALI0F02959g or YALI0C04499g.
- H+ [vacuole] + spermine [cytoplasm] <-> H+ [cytoplasm] + spermine [vacuole]. spermine transport, encoded by YALI0A07447g or YALI0F03751g or YALI0C04477g or YALI0F07062g or YALI0E10483g or YALI0B17776g or YALI0D20834g or YALI0D17974g or YALI0F13981g or YALI0F29711g or YALI0A11605g or YALI0E27159g or YALI0C07722g or YALI0D24651g or YALI0A00528g or YALI0C10670g or YALI0F03795g or YALI0B08448g or YALI0D22000g or YALI0C00847g or YALI0B21142g or YALI0A17534g or YALI0D20064g or YALI0C17105g or YALI0E21241g or YALI0A18920g or YALI0A15576g or YALI0F13739g or YALI0F25597g or YALI0F08063g or YALI0F02959g or YALI0C04499g.
- H+ [boundary] <-> H+ [extracellular]. H+ exchange, no gene assigned.
- H2O [boundary] <-> H2O [extracellular]. water exchange, no gene assigned.
- ATP [Golgi] + 2 H+ [Golgi] + H2O [Golgi] -> ADP [Golgi] + 3 H+ [cytoplasm] + phosphate [Golgi]. V-ATPase, Golgi, encoded by YALI0A11143g and YALI0E11355g and YALI0D00583g and YALI0E08617g and YALI0A09900g and YALI0F15631g and YALI0E16192g and YALI0F24475g and YALI0F16181g and YALI0E31471g and YALI0E27346g and (YALI0E09933g or YALI0F31119g) and YALI0F09405g.
- ATP [vacuole] + 2 H+ [vacuole] + H2O [vacuole] -> ADP [vacuole] + 3 H+ [cytoplasm] + phosphate [vacuole]. V-ATPase, vacuole, encoded by YALI0A11143g and YALI0E11355g and YALI0D00583g and YALI0E08617g and YALI0A09900g and YALI0F15631g and YALI0E16192g and YALI0F24475g and YALI0F16181g and YALI0E31471g and YALI0E27346g and (YALI0E09933g or YALI0F31119g) and YALI0F09405g.
- 5-formyltetrahydrofolic acid [extracellular] <-> 5-formyltetrahydrofolic acid [cytoplasm]. 5-formyltetrahydrofolic acid transport, no gene assigned.
- folic acid [extracellular] <-> folic acid [cytoplasm]. folic acid transport, no gene assigned.
- (R)-mevalonate [extracellular] <-> (R)-mevalonate [cytoplasm]. (R)-mevalonate transport, no gene assigned.
- D-glucose [extracellular] <-> D-glucose [cytoplasm]. glucose transport, encoded by YALI0D01111g or YALI0D18876g or YALI0D00132g or YALI0B01342g or YALI0E23287g or YALI0B00396g or YALI0A01958g or YALI0A08998g or YALI0F23903g or YALI0C16522g or YALI0C06424g or YALI0D00363g or YALI0F06776g or YALI0F19184g or YALI0E20427g or YALI0A14212g or YALI0F25553g or YALI0C04730g or YALI0F18084g or YALI0B06391g or YALI0B21230g or YALI0C08943g or YALI0B17138g.
- D-glucose [cytoplasm] <-> D-glucose [vacuole]. glucose transport, no gene assigned.
- decane [extracellular] <-> decane [cytoplasm]. decane transport, no gene assigned.
- hexadecane [extracellular] <-> hexadecane [cytoplasm]. hexadecane transport, no gene assigned.
- 1-acylglycerophosphocholine [mitochondrion] <-> 1-acylglycerophosphocholine [cytoplasm]. 1-acylglycerophosphocholine transport, no gene assigned.
- butyrate [extracellular] <-> butyrate [cytoplasm]. butyrate transport, no gene assigned.
- butyrate [cytoplasm] <-> butyrate [peroxisome]. butyrate perox. transport, encoded by YALI0C04092g.
- 1-phosphatidyl-1D-myo-inositol 3-phosphate [cell envelope] + ATP [cytoplasm] -> 1-phosphatidyl-1D-myo-inositol 3,5-bisphosphate [cell envelope] + ADP [cytoplasm]. 1-phosphatidylinositol-3-phosphate 5-kinase, encoded by YALI0E29161g.
- 1-phosphatidyl-1D-myo-inositol 3,5-bisphosphate [cell envelope] + H2O [cytoplasm] <-> 1-phosphatidyl-1D-myo-inositol 3-phosphate [cell envelope] + 2 H+ [cell envelope] + phosphate [cytoplasm]. polyphosphatidylinositol phosphatase, encoded by YALI0D06413g.
- spermidine [cytoplasm] + ubiquinone-6 [mitochondrion] + H2O [cytoplasm] -> 4-aminobutanal [cytoplasm] + trimethylenediamine [cytoplasm] + ubiquinol-6 [mitochondrion]. deoxyhypusine synthase, cytosolic/mitochondrial, encoded by YALI0B00726g.
- 4-aminobutanal [cytoplasm] <-> 4-aminobutanal [mitochondrion]. 4-aminobutanal transport, no gene assigned.
- SWH1:oxysterol [cytoplasm] <-> oxysterol [cell envelope] + SWH1 [cytoplasm]. OSH1 cytoplasm to plasma membrane, encoded by YALI0F16940g.
- OSH2:oxysterol [cytoplasm] <-> oxysterol [cell envelope] + OSH2 [cytoplasm]. OSH2 cytoplasm to plasma membrane, encoded by YALI0F16940g.
- OSH3:oxysterol [cytoplasm] <-> oxysterol [cell envelope] + OSH3 [cytoplasm]. OSH3 cytoplasm to plasma membrane, encoded by YALI0E22781g.
- KES1:oxysterol [cytoplasm] <-> oxysterol [cell envelope] + KES1 [cytoplasm]. OSH5 cytoplasm to plasma membrane, encoded by YALI0C11693g.
- oxysterol [endoplasmic reticulum] + KES1 [cytoplasm] <-> KES1:oxysterol [cytoplasm]. OSH4 endoplasmic reticulum to cytoplasm, encoded by YALI0C11693g.
- oxysterol [endoplasmic reticulum] + OSH3 [cytoplasm] <-> OSH3:oxysterol [cytoplasm]. OSH3 endoplasmic reticulum to cytoplasm, encoded by YALI0E22781g.
- oxysterol [endoplasmic reticulum] + OSH2 [cytoplasm] <-> OSH2:oxysterol [cytoplasm]. OSH2 endoplasmic reticulum to cytoplasm, encoded by YALI0F16940g.
- oxysterol [endoplasmic reticulum] + SWH1 [cytoplasm] <-> SWH1:oxysterol [cytoplasm]. OSH1 endoplasmic reticulum to cytoplasm, encoded by YALI0F16940g.
- phosphatidyl-L-serine [cytoplasm] <-> phosphatidyl-L-serine [cell envelope]. DNF1 flippase, encoded by YALI0C00495g.
- phosphatidyl-L-serine [Golgi] <-> phosphatidyl-L-serine [cytoplasm]. DNF3 flippase, encoded by YALI0E04169g.
- phosphatidyl-L-serine [cytoplasm] <-> phosphatidyl-L-serine [Golgi]. phosphatidyl-L-serine transport, no gene assigned.
- phosphatidyl-L-serine [cytoplasm] <-> phosphatidyl-L-serine [mitochondrion]. phosphatidyl-L-serine transport, no gene assigned.
- phosphatidyl-L-serine [cytoplasm] <-> phosphatidyl-L-serine [vacuole]. phosphatidyl-L-serine transport, no gene assigned.
- glycerol [cytoplasm] <-> glycerol [extracellular]. glycerol transport via channel, encoded by YALI0F00462g.
- glycerol [extracellular] + H+ [extracellular] <-> glycerol [cytoplasm] + H+ [cytoplasm]. glycerol transport, encoded by YALI0A08998g or YALI0D01111g or YALI0C04730g or YALI0F25553g or YALI0B17138g or YALI0C16522g.
- putrescine [cytoplasm] -> putrescine [extracellular]. putrescine excretion, encoded by YALI0F01078g or YALI0A19558g or YALI0E07205g or YALI0D17688g or YALI0A03135g or YALI0D00495g or YALI0E18139g or YALI0A07579g.
- H+ [cytoplasm] + putrescine [extracellular] <-> H+ [extracellular] + putrescine [cytoplasm]. putrescine transport, encoded by YALI0A07447g or YALI0F03751g or YALI0C04477g or YALI0F07062g or YALI0E10483g or YALI0B17776g or YALI0D20834g or YALI0D17974g or YALI0F13981g or YALI0F29711g or YALI0A11605g or YALI0E27159g or YALI0C07722g or YALI0D24651g or YALI0A00528g or YALI0C10670g or YALI0F03795g or YALI0B08448g or YALI0D22000g or YALI0C00847g or YALI0B21142g or YALI0A17534g or YALI0D20064g or YALI0C17105g or YALI0E21241g or YALI0A18920g or YALI0A15576g or YALI0F13739g or YALI0F25597g or YALI0F08063g or YALI0F02959g or YALI0C04499g.
- H+ [vacuole] + putrescine [cytoplasm] <-> H+ [cytoplasm] + putrescine [vacuole]. putrescine transport, encoded by YALI0A07447g or YALI0F03751g or YALI0C04477g or YALI0F07062g or YALI0E10483g or YALI0B17776g or YALI0D20834g or YALI0D17974g or YALI0F13981g or YALI0F29711g or YALI0A11605g or YALI0E27159g or YALI0C07722g or YALI0D24651g or YALI0A00528g or YALI0C10670g or YALI0F03795g or YALI0B08448g or YALI0D22000g or YALI0C00847g or YALI0B21142g or YALI0A17534g or YALI0D20064g or YALI0C17105g or YALI0E21241g or YALI0A18920g or YALI0A15576g or YALI0F13739g or YALI0F25597g or YALI0F08063g or YALI0F02959g or YALI0C04499g.
- spermidine [cytoplasm] -> spermidine [extracellular]. spermidine excretion, encoded by YALI0F01078g or YALI0A19558g or YALI0E07205g or YALI0D17688g or YALI0A03135g or YALI0D00495g or YALI0E18139g or YALI0A07579g.
- H+ [cytoplasm] + spermidine [extracellular] <-> H+ [extracellular] + spermidine [cytoplasm]. spermidine transport, encoded by YALI0A07447g or YALI0F03751g or YALI0C15807g or YALI0B04202g or YALI0E10219g or YALI0C00451g or YALI0C07678g or YALI0B09537g or YALI0D09295g or YALI0F01254g or YALI0E20713g or YALI0B19338g or YALI0B20064g or YALI0D15422g or YALI0B16522g or YALI0B19492g or YALI0F19866g or YALI0C09889g or YALI0B19800g or YALI0C17237g or YALI0C04477g or YALI0F07062g or YALI0E10483g or YALI0B17776g or YALI0D20834g or YALI0D17974g or YALI0F13981g or YALI0F29711g or YALI0A11605g or YALI0E27159g or YALI0C07722g or YALI0D24651g or YALI0A00528g or YALI0C10670g or YALI0F03795g or YALI0B08448g or YALI0D22000g or YALI0C00847g or YALI0B21142g or YALI0A17534g or YALI0D20064g or YALI0C17105g or YALI0E21241g or YALI0A18920g or YALI0A15576g or YALI0F13739g or YALI0F25597g or YALI0F08063g or YALI0F02959g or YALI0C04499g.
- H+ [vacuole] + spermidine [cytoplasm] <-> H+ [cytoplasm] + spermidine [vacuole]. spermidine transport, encoded by YALI0A07447g or YALI0F03751g or YALI0C04477g or YALI0F07062g or YALI0E10483g or YALI0B17776g or YALI0D20834g or YALI0D17974g or YALI0F13981g or YALI0F29711g or YALI0A11605g or YALI0E27159g or YALI0C07722g or YALI0D24651g or YALI0A00528g or YALI0C10670g or YALI0F03795g or YALI0B08448g or YALI0D22000g or YALI0C00847g or YALI0B21142g or YALI0A17534g or YALI0D20064g or YALI0C17105g or YALI0E21241g or YALI0A18920g or YALI0A15576g or YALI0F13739g or YALI0F25597g or YALI0F08063g or YALI0F02959g or YALI0C04499g.
- UMP [cytoplasm] <-> UMP [nucleus]. UMP transport, no gene assigned.
- UMP [cytoplasm] <-> UMP [mitochondrion]. UMP transport, encoded by YALI0F05500g.
- 2 H+ [cytoplasm] + UMP [mitochondrion] + UTP [cytoplasm] -> 2 H+ [mitochondrion] + UMP [cytoplasm] + UTP [mitochondrion]. UTP/UMP antiport, encoded by YALI0F05500g.
Boundary reactions, cytoplasm, leaves the system: biomass.
Boundary reactions, boundary, enters the system: (1->3)-beta-D-glucan; (R)-carnitine; (R)-lactate; (R)-pantothenate; (R,R)-2,3-butanediol; (S)-3-methyl-2-oxopentanoate; (S)-lactate; (S)-malate; 1-(sn-glycero-3-phospho)-1D-myo-inositol; 1-acylglycerophosphocholine; 2'-deoxyadenosine; deoxycytidine; 2'-deoxyguanosine; 2'-deoxyinosine; 2'-deoxyuridine; 2-hydroxybutyric acid; 2-isopropylmalate; 2-methylbutanol; 2-methylbutanal; 2-methylbutyl acetate; 2-oxoglutarate; 2-phenylethanol; 3-methylbutanal; 4-aminobenzoate; 5-aminolevulinate; 7,8-diaminononanoate; 8-amino-7-oxononanoate; 9H-xanthine; acetaldehyde; acetate; adenine; adenosine; adenosine 3',5'-bismonophosphate; allantoate; allantoin; alpha,alpha-trehalose; alpha-D-glucosamine 6-phosphate; bicarbonate; biotin; carbon dioxide; choline; citrate(3-); cytidine; cytosine; D-arabinose; D-fructose; D-galactose; D-galacturonate; D-glucitol; D-mannose; D-ribose; D-xylose; decanoate; dTTP; episterol; ergosterol; ethanol; ethanolamine; ethyl acetate; fatty acid; fecosterol; FMN; formate; fumarate; gamma-amino-gamma-cyanobutanoic acid; gamma-aminobutyrate; glutathione; glutathione disulfide; glycerol; L-glycine; glycolaldehyde; glyoxylate; guanine; guanosine; hexadecanal; hypoxanthine; indol-3-ylacetaldehyde; inosine; isoamyl acetate; isoamylol; isobutanol; isobutyl acetate; isobutyraldehyde; L-alanine; L-arabinitol; L-arabinose; L-arginine; L-asparagine; L-aspartate; L-cysteine; L-glucitol; L-glutamate; L-glutamine; L-histidine; L-isoleucine; L-leucine; L-lysine; L-methionine; L-phenylalanine; L-proline; L-serine; L-sorbose; L-threonine; L-tryptophan; L-tyrosine; L-valine; lanosterol; laurate; lignoceric acid; linoleic acid; maltose; melibiose; myo-inositol; myristate; myristoleate; N,N'-diformyldityrosine; NADP(+); nicotinate; NMN; octanoate; oleate; ornithine; oxaloacetate(2-); palmitate; palmitoleate; pectin; phenethyl acetate; phenylacetaldehyde; phospholipid; putrescine; pyridoxine; pyruvate; riboflavin; S-adenosyl-L-methionine; S-methyl-L-methionine; sn-glycero-3-phosphocholine; spermidine; spermine; stearate; succinate; sucrose; sulphite; taurine; thiamine(1+); thiamine(1+) diphosphate(1-); thiamine(1+) monophosphate; thymidine; thymine; tryptophol; uracil.
Boundary reactions, boundary, enters the system: urea; uridine; xanthosine; xylitol; zymosterol; 5-formyltetrahydrofolic acid; folic acid; (R)-mevalonate.
Boundary reactions, boundary, both ways: ammonium; D-glucose; iron(2+); oxygen; phosphate; potassium; sodium; sulphate; decane; hexadecane; tributyrin.

Subsystem: Transport reactions